# ZBED1
Type: protein
Organism: Homo sapiens
Identifier: O96006
Protein name: E3 SUMO-protein ligase ZBED1

Targets:
1. ZBED1 increases the expression of RPS10 by transcriptional regulation. PMID 17220279
2. ZBED1 increases the expression of RPS12 by transcriptional regulation. PMID 17220279
3. ZBED1 increases the expression of RPS6 by transcriptional regulation. PMID 17220279
4. ZBED1 represses the expression of GATA4 by transcriptional regulation (indirect). PMID 22021382